o,p'-DDT
Ictalurus punctatus, Comparative Toxicogenomics Database, MeSH C016340

Interactions in context:
- o,p'-DDT inhibits the reaction [Estradiol binds to ESR1 protein] (PMID 9439733)
